Reaction: ATP + 2-Amino-4-hydroxy-6-hydroxymethyl-7,8-dihydropteridine <-> AMP + 2-Amino-4-hydroxy-6-hydroxymethyl-7,8-dihydropteridine diphosphate (SABIO-RK)

Escherichia coli: 2-amino-4-hydroxy-6-hydroxymethyldihydropteridine diphosphokinase (EC 2.7.6.3), folK (P26281). Source: Kinetic and structural characterization of a product complex of 6-hydroxymethyl-7,8-dihydropterin pyrophosphokinase from Escherichia coli (PMID 15018613).
  2-Amino-4-hydroxy-6-hydroxymethyl-7,8-dihydropteridine + ATP => AMP + 2-Amino-4-hydroxy-6-hydroxymethyl-7,8-dihydropteridine diphosphate; Kd(2-Amino-4-hydroxy-6-hydroxymethyl-7,8-dihydropteridine diphosphate) 2e-07 M, concentration(ATP) 1e-06 to 4e-06 M, rate const. 0.92 s^-1, rate const. 17.9 ± 0.4 s^-1, rate const. 9.83e+04 ± 2400 M^-1 s^-1, rate const. 1.6e+07 M^-1 s^-1, rate const. 4.2 ± 0.1 s^-1, concentration(2-Amino-4-hydroxy-6-hydroxymethyl-7,8-dihydropteridine) 1e-06 to 4e-06 M
Escherichia coli: 2-amino-4-hydroxy-6-hydroxymethyldihydropteridine diphosphokinase (EC 2.7.6.3), folK (P26281). Source: Purification and partial characterization of 7,8-dihydro-6-hydroxymethylpterin-pyrophosphokinase and 7,8-dihydropteroate synthase from Escherichia coli MC4100 (PMID 1657875).
  2-Amino-4-hydroxy-6-hydroxymethyl-7,8-dihydropteridine + ATP => 2-Amino-4-hydroxy-6-hydroxymethyl-7,8-dihydropteridine diphosphate + AMP; 37 °C; Km(ATP) 1.7e-05 ± 3e-06 M, Km(2-Amino-4-hydroxy-6-hydroxymethyl-7,8-dihydropteridine) 1.6e-06 ± 4e-07 M
Pisum sativum: 2-amino-4-hydroxy-6-hydroxymethyldihydropteridine diphosphokinase (EC 2.7.6.3), MitHPPK/DHPS (O04862). Source: Folate synthesis in higher-plant mitochondria: coupling between the dihydropterin pyrophosphokinase and the dihydropteroate synthase activities (PMID 11931659).
  2-Amino-4-hydroxy-6-hydroxymethyl-7,8-dihydropteridine + ATP => AMP + 2-Amino-4-hydroxy-6-hydroxymethyl-7,8-dihydropteridine diphosphate; tissue leaf; rate law Sequential ordered Bi Bi; recombinant; pH 8, 30 °C; concentration(ATP) 0 to 0.0002 M, concentration(2-Amino-4-hydroxy-6-hydroxymethyl-7,8-dihydropteridine) 0 to 0.0001 M, concentration(unknown compound) 0.0083 mg/ml, Km(ATP) 5e-05 ± 1.5e-05 M, Km(2-Amino-4-hydroxy-6-hydroxymethyl-7,8-dihydropteridine) 2.2e-06 ± 7e-07 M
  ATP + 2-Amino-4-hydroxy-6-hydroxymethyl-7,8-dihydropteridine => 2-Amino-4-hydroxy-6-hydroxymethyl-7,8-dihydropteridine diphosphate + AMP; tissue leaf; rate law Mixed product inhibition; recombinant; pH 8, 30 °C; concentration(2-Amino-4-hydroxy-6-hydroxymethyl-7,8-dihydropteridine diphosphate) 0 to 3e-05 M, concentration(ATP) 0.0002 M, concentration(unknown compound) 0.0083 mg/ml, concentration(2-Amino-4-hydroxy-6-hydroxymethyl-7,8-dihydropteridine) 5e-07 to 0.0001 M, Ki(2-Amino-4-hydroxy-6-hydroxymethyl-7,8-dihydropteridine diphosphate) 1.3e-05 ± 5e-06 M
  2-Amino-4-hydroxy-6-hydroxymethyl-7,8-dihydropteridine + ATP => AMP + 2-Amino-4-hydroxy-6-hydroxymethyl-7,8-dihydropteridine diphosphate; tissue leaf; rate law Competitive product inhibition; recombinant; pH 8, 30 °C; concentration(2-Amino-4-hydroxy-6-hydroxymethyl-7,8-dihydropteridine) 0.0001 M, Ki(2-Amino-4-hydroxy-6-hydroxymethyl-7,8-dihydropteridine diphosphate) 5e-06 ± 3e-06 M, concentration(ATP) 2e-05 to 0.0002 M, concentration(2-Amino-4-hydroxy-6-hydroxymethyl-7,8-dihydropteridine diphosphate) 0 to 7.5e-05 M
  2-Amino-4-hydroxy-6-hydroxymethyl-7,8-dihydropteridine + ATP => 2-Amino-4-hydroxy-6-hydroxymethyl-7,8-dihydropteridine diphosphate + AMP; tissue leaf; rate law Mixed product inhibition; recombinant; pH 8, 30 °C; Ki(AMP) 0.0007 ± 0.0002 M, concentration(ATP) 0.0002 M, concentration(2-Amino-4-hydroxy-6-hydroxymethyl-7,8-dihydropteridine) 0.0001 M
  2-Amino-4-hydroxy-6-hydroxymethyl-7,8-dihydropteridine + ATP => AMP + 2-Amino-4-hydroxy-6-hydroxymethyl-7,8-dihydropteridine diphosphate; tissue leaf; rate law Mixed product inhibition; recombinant; pH 8, 30 °C; concentration(ATP) 0.0002 M, concentration(2-Amino-4-hydroxy-6-hydroxymethyl-7,8-dihydropteridine) 0.0001 M, Ki(AMP) 0.0004 ± 0.0001 M
Pneumocystis carinii: 2-amino-4-hydroxy-6-hydroxymethyldihydropteridine diphosphokinase (EC 2.7.6.3), fol1 (P29251). Source: The hydroxymethyldihydropterin pyrophosphokinase domain of the multifunctional folic acid synthesis Fas protein of Pneumocystis carinii expressed as an independent enzyme in Escherichia coli: refolding and characterization of the recombinant enzyme (PMID 7950384).
  2-Amino-4-hydroxy-6-hydroxymethyl-7,8-dihydropteridine + ATP => AMP + 2-Amino-4-hydroxy-6-hydroxymethyl-7,8-dihydropteridine diphosphate; recombinant; pH 8.2, 37 °C; concentration(2-Amino-4-hydroxy-6-hydroxymethyl-7,8-dihydropteridine) 1.5e-06 to 0.0001 M, concentration(unknown compound) 0 to 1.167e-05 katal l^-1, Km(2-Amino-4-hydroxy-6-hydroxymethyl-7,8-dihydropteridine) 3.6e-06 ± 1e-07 M, concentration(ATP) 0.002 M